Schematic diagram demonstrating the immunomodulatory and therapeutic effects that grafted stem cells exerted on the recipient upon transplantation
A Compendium of Preparation and Application of Stem Cells in Parkinson's Disease: Current Status and Future Prospects. Yan Shen, et al. Front Aging Neurosci. 2016;8:117. PMC4885841, F6

Schematic diagram demonstrating the immunomodulatory and therapeutic effects that grafted stem cells exerted on the recipient upon transplantation. The immunomodulatory effects, regulated by MSCs and NSCs, are dominated by the delicate balance of IFN-γ and executed by the microglial phenotype switch between M1 and M2. An anti-inflammatory microenvironment can promote microglial TLR4 expression and IFN-γ secretion in MSCs, thus switching to a pro-inflammatory state. Similarly, a pro-inflammatory microenvironment can switch to an opposite one via microglial TLR3 expression upregulation and anti-inflammatory cytokines secretion. Moreover, MSCs can promote angiogenesis and neurogenesis through secretion of VEGF, EGF, and neurotrophic factors. In the context of iPSCs transplantation, the innate immunity activation (TLR3 signaling pathway activation) can enhance nuclear reprogramming efficiency via facilitation of epigenetic modifiers.

Text mining of the figure suggests these Homo sapiens genes: TLR4, TLR3, MSC, NGF, GDNF, EGF, BDNF
Text mining of the figure suggests these Mus musculus genes: Tlr4, Tlr3, Msc, Ngf, Gdnf, Egf, Bdnf
